Pathway: protein lipoylation via endogenous pathway
Organism: Cupriavidus pinatubonensis (strain JMP 134 / LMG 1197) (Cupriavidus necator (strain JMP 134))

Class: Protein modification

Sub-pathway: protein N(6)-(lipoyl)lysine from octanoyl-[acyl-carrier-protein]
Step 1 of 2: Octanoyltransferase, gene lipB (Reut_A0085), UniProt Q477G6, EC 2.3.1.181
  octanoyl-[ACP] + L-lysyl-[protein] = N(6)-octanoyl-L-lysyl-[protein] + holo-[ACP] + H(+) [RHEA:17665]
  Location: Cytoplasm
  Evidence for the pathway: by sequence model
Step 2 of 2: Lipoyl synthase, gene lipA (Reut_A0086), UniProt Q477G5, EC 2.8.1.8
  [[Fe-S] cluster scaffold protein carrying a second [4Fe-4S](2+) cluster] + N(6)-octanoyl-L-lysyl-[protein] + 2 oxidized [2Fe-2S]-[ferredoxin] + 2 S-adenosyl-L-methionine + 4 H(+) = [[Fe-S] cluster scaffold protein] + N(6)-[(R)-dihydrolipoyl]-L-lysyl-[protein] + 4 Fe(3+) + 2 hydrogen sulfide + 2 5'-deoxyadenosine + 2 L-methionine + 2 reduced [2Fe-2S]-[ferredoxin] [RHEA:16585]
  Cofactors: [4Fe-4S] cluster
  Location: Cytoplasm
  Evidence for the pathway: by sequence model
